Schematic overview of the mTOR signaling pathway with the most important factors and their action
Targeting the mTOR pathway in hepatocellular carcinoma: Current state and future trends. Matthias S. Matter, et al. J Hepatol. ;60(4):855-865. PMC3960348, Figure 1

Possible Homo sapiens genes, matched automatically to the figure's text: PTEN, PDK1, TSC2, TSC1, RHEB, ULK1, STAT3, SGK1
